O-Antigen nucleotide sugar biosynthesis in Acinetobacter baumannii ATCC 17978
Subsystem of iACB23LX: Novel high-quality model of A. baumannii ATCC 17978 (BioModels MODEL2309120001), a genome-scale metabolic model of Acinetobacter baumannii ATCC 17978. It holds 11 reactions and 14 genes.

reaction | equation | compartment | EC | gene rule | PMID
UTP-glucose-1-phosphate uridylyltransferase (irreversible) | D-Glucose 1-phosphate + H+ + UTP → Diphosphate + UDPglucose | cytosol | 2.7.7.64, 2.7.7.9 | YP_001083159.1 | -
UDPglucose 4-epimerase | UDPglucose ⇌ UDPgalactose | cytosol | 5.1.3.2 | YP_001083162.1 or YP_001083747.1 or YP_001085016.1 | -
UDPglucose 6-dehydrogenase | H2O + 2 NAD+ + UDPglucose → UDP-D-glucuronate + 3 H+ + 2 NADH | cytosol | 1.1.1.22 | YP_001083160.1 | -
Phosphomannomutase | D-Mannose 1-phosphate ⇌ D-Mannose 6-phosphate | cytosol | 5.4.2.8 | YP_001083163.1 or YP_001083921.1 | -
UDP-N-acetylglucosamine diphosphorylase | N-Acetyl-D-glucosamine 1-phosphate + H+ + UTP → Diphosphate + UDP-N-acetyl-D-glucosamine | cytosol | 2.7.7.23 | YP_001083151.1 or YP_001086384.1 | -
UDP-N-acetyl-D-glucosamine 2-epimerase (Hydrolysis) | H2O + UDP-N-acetyl-D-glucosamine ⇌ N-Acetyl-D-mannosamine + H+ + UDP | cytosol | 3.2.1.183, 5.1.3.14, 5.1.3.7 | YP_001085509.1 | -
UDP-N-acetylglucosamine 4-epimerase | UDP-N-acetyl-D-glucosamine ⇌ UDP-N-acetyl-D-galactosamine | cytosol | 5.1.3.2, 5.1.3.7 | YP_001083162.1 | -
UDP-N-acetylglucosamine 2-epimerase | UDP-N-acetyl-D-glucosamine ⇌ UDP-N-acetyl-D-mannosamine | cytosol | 5.1.3.14 | YP_001085905.1 | -
UDP-N-acetyl-D-glucosamine:NAD+ 6-oxidoreductase | UDP-N-acetyl-D-glucosamine + 2 NAD+ + H2O → UDP-N-acetyl-2-amino-2-deoxy-D-glucuronate; + 2 NADH | cytosol | - | YP_001083149.1 | -
UDP-N-acetyl-2-amino-2-deoxy-alpha-D-glucuronate:NAD+ 3-oxidoreductase | UDP-N-acetyl-2-amino-2-deoxy-D-glucuronate; + NAD+ → UDP-2-acetamido-2-deoxy-alpha-D-ribo-hex-3-uluronate; + H+ + NADH | cytosol | - | YP_001083150.1 | -
UDP-2-acetamido-3-amino-2,3-dideoxy-alpha-D-glucuronate:2-oxoglutarate aminotransferase | UDP-2-acetamido-2-deoxy-alpha-D-ribo-hex-3-uluronate; + L-Glutamate ⇌ UDP-2-acetamido-3-amino-2,3-dideoxy-alpha-D-glucuronate + 2-Oxoglutarate + H+ | cytosol | - | YP_001083152.1 | -

Genes: YP_001083159.1, YP_001083163.1, YP_001083921.1, YP_001085509.1, YP_001083162.1, YP_001083151.1, YP_001086384.1, YP_001083747.1, YP_001085016.1, YP_001083160.1, YP_001085905.1, YP_001083152.1, YP_001083149.1, YP_001083150.1